Rv3830c regulon
Mycobacterium tuberculosis H37Rv, Abasy Atlas

Regulator gene: TetR family transcriptional regulator

Activated targets (1):
- Rv3830c, TetR family transcriptional regulator: weak evidence

Targets with no stated sign (67):
- Rv0991c, hypothetical protein: weak evidence
- Rv2929, hypothetical protein: weak evidence
- Rv0257, hypothetical protein: weak evidence
- fadE9, acyl-CoA dehydrogenase FadE9: weak evidence
- Rv1990c, transcriptional regulator: weak evidence
- Rv0472c, HTH-type transcriptional regulator: weak evidence
- Rv0042c, transcriptional regulator: weak evidence
- Rv1481, membrane protein: weak evidence
- lppR, lipoprotein LppR: weak evidence
- PE_PGRS14, PE-PGRS family protein PE_PGRS14: weak evidence
- Rv2516c, hypothetical protein: weak evidence
- cysH, phosphoadenosine phosphosulfate reductase: weak evidence
- Rv1816, HTH-type transcriptional regulator: weak evidence
- espJ, ESX-1 secretion-associated protein EspJ: weak evidence
- Rv2709, transmembrane protein: weak evidence
- Rv1810, hypothetical protein: weak evidence
- icl, isocitrate lyase: weak evidence
- pcp, pyrrolidone-carboxylate peptidase: weak evidence
- murD, UDP-N-acetylmuramoylalanine--D-glutamate ligase: weak evidence
- Rv2390c, hypothetical protein: weak evidence
- Rv3294c, hypothetical protein: weak evidence
- PE22, PE family protein PE22: weak evidence
- irtA, iron ABC transporter ATP-binding protein/permease IrtA: weak evidence
- pks1, polyketide synthase: weak evidence
- Rv0318c, integral membrane protein: weak evidence
- Rv1523, methyltransferase: weak evidence
- cas2, CRISPR-associated endoribonuclease Cas2: weak evidence
- Rv3742c, oxidoreductase: weak evidence
- Rv2012, hypothetical protein: weak evidence
- Rv2293c, hypothetical protein: weak evidence
- rbsK, ribokinase RbsK: weak evidence
- mftB, mycofactocin system protein MftB: weak evidence
- mtrA, two component DNA-binding response regulator MtrA: weak evidence
- mmpL2, transmembrane transport protein MmpL2: weak evidence
- fbpB, diacylglycerol acyltransferase/mycolyltransferase Ag85B: weak evidence
- Rv3831, hypothetical protein: weak evidence
- sthA, pyridine nucleotide transhydrogenase: weak evidence
- Rv3747, hypothetical protein: weak evidence
- Rv2011c, hypothetical protein: weak evidence
- ripA, peptidoglycan endopeptidase RipA: weak evidence
- folB, dihydroneopterin aldolase: weak evidence
- esxQ, ESAT-6 like protein EsxQ: weak evidence
- Rv3179, hypothetical protein: weak evidence
- mftR, mycofactocin biosynthesis transcriptional regulator MftR: weak evidence
- serA2, D-3-phosphoglycerate dehydrogenase SerA: weak evidence
- Rv2517c, hypothetical protein: weak evidence
- atpA, ATP synthase subunit alpha: weak evidence
- xylB, D-xylulose kinase XylB: weak evidence
- atpE, ATP synthase subunit C: weak evidence
- Rv0473, transmembrane protein: weak evidence
- Rv1158c, hypothetical protein: weak evidence
- Rv0433, carboxylate-amine ligase: weak evidence
- lipF, carboxylesterase LipF: weak evidence
- Rv1883c, hypothetical protein: weak evidence
- glf, UDP-galactopyranose mutase: weak evidence
- mmpL12, transmembrane transport protein MmpL12: weak evidence
- ftsW, lipid II flippase FtsW: weak evidence
- Rv2712c, hypothetical protein: weak evidence
- Rv1504c: weak evidence
- pimE, polyprenol-phosphate-mannose-dependent alpha-(1-2)-phosphatidylinositol pentamannoside mannosyltransferase: weak evidence
- PE34, PE family protein PE34: weak evidence
- Rv2708c, hypothetical protein: weak evidence
- PE18, PE family protein PE18: weak evidence
- Rv3856c, hypothetical protein: weak evidence
- ppe2, PPE family protein PPE2: weak evidence
- Rv3829c, dehydrogenase: weak evidence
- rpfC, resuscitation-promoting factor RpfC: weak evidence
